Relations of Homo sapiens dADP(3-) in Recon X, through Pathway Commons
These relations were computed from reaction records, so a cited paper may support only one of the underlying steps.

dADP(3-) is produced from 2'-deoxyadenosine 5'-monophosphate(2-) [PMID 211388, 2542324, 10215863, 11768308, 15630091, 19766732 and 2 more]; 2'-deoxycytosine 5'-monophosphate(2-) [PMID 10215863, 10462544, 11912132, 15630091, 19766732, 21080915 and 1 more]; 2'-deoxyguanosine 5'-monophosphate(2-); ADP [PMID 14729598]; D-fructose [PMID 7061426, 7150652, 8717435, 16906315]; D-glucopyranose [PMID 7061426, 7150652, 8717435, 16906315]; D-glucosamine [PMID 7061426, 7150652, 8717435, 16906315]; D-mannose [PMID 7061426, 7150652, 8717435, 16906315]; cytidine 5'-monophosphate(2-) [PMID 10215863, 10462544, 11912132, 15630091, 19766732, 21080915 and 1 more]; dATP(4-) [PMID 1851158, 3026468, 7050910, 7061426, 7150652, 8024690 and 12 more]; dTDP(3-) [PMID 3026468]; dTMP [PMID 8024690]; thioredoxin dithiol [PMID 14729598]; uridine 5'-monophosphate(2-) [PMID 10462544, 11912132].
dADP(3-) is used to produce 2'-deoxyadenosine 5'-monophosphate(2-) [PMID 211388, 2542324, 10215863, 11768308]; 2'-deoxycytosine 5'-monophosphate(2-) [PMID 10215863, 10462544, 11912132]; 2'-deoxyguanosine 5'-monophosphate(2-); ATP(4-) [PMID 211388, 2542324, 10215863, 11768308]; cytidine 5'-monophosphate(2-) [PMID 10215863, 10462544, 11912132]; dATP(4-) [PMID 1009117, 1851158, 3026468, 7050910, 7154942, 8024690 and 10 more]; dTDP(3-) [PMID 3026468]; dTMP [PMID 8024690]; pyruvate [PMID 1009117, 7154942]; thioredoxin dithiol [PMID 5553404, 5671058]; uridine 5'-monophosphate(2-) [PMID 10462544, 11912132].
dADP(3-) reacts with ADP [PMID 11768308]; CDP(3-) [PMID 10462544, 11912132]; UDP(3-) [PMID 10462544, 11912132]; dCDP(3-) [PMID 10462544, 11912132]; dGDP(3-); dTDP(3-) [PMID 8024690]; dTTP(4-) [PMID 3026468]; phosphoenolpyruvate [PMID 1009117, 7154942]; thioredoxin disulfide [PMID 5553404, 5671058].